Organism: Homo sapiens
Category: Drug Action

Compounds and other labels in the diagram:
Natamycin

Pathway: Natamycin Drug Metabolism Action Pathway (SMP0143264, PW144932)